MNXR109896: N-ethylglycine:oxygen oxidoreductase (deaminating)

Reaction: N-ethylglycine (MNXM3668) + O2 (MNXM735438) + H2O (WATER) = glyoxylate (MNXM69) + H2O2 (MNXM732620) + ethylamine (MNXM924)
Mass and charge balanced.
Compounds:
- N-ethylglycine (MNXM3668; chebi:57440), C4H9NO2, charge 0, SMILES CC[NH2+]CC(=O)[O-]
- O2 (MNXM735438; chebi:15379), O2, charge 0, SMILES O=O
- H2O (WATER; mnx:WATER), H2O, charge 0, SMILES [H]O[H]
- glyoxylate (MNXM69; chebi:36655), C2HO3, charge -1, SMILES O=CC(=O)[O-]
- H2O2 (MNXM732620; chebi:16240), H2O2, charge 0, SMILES [H]OO[H]
- ethylamine (MNXM924; chebi:566789), C2H8N, charge 1, SMILES CC[NH3+]
EC numbers: 1.4.3.19 (glycine oxidase)

The same reaction in each source database:
- KEGG R05863 (N-ethylglycine:oxygen oxidoreductase (deaminating)): N-Ethylglycine + H2O + Oxygen <=> Glyoxylate + Ethylamine + Hydrogen peroxide
- MetaCyc RXN-8674 (glycine:oxygen oxidoreductase (deaminating)): N-ethylglycine + H2O + dioxygen + H+ => glyoxylate + ethylamine + hydrogen peroxide
- Rhea 12472: N-ethylglycine + O2 + H2O = ethylamine + glyoxylate + H2O2
- ModelSEED rxn04094 (N-ethylglycine:oxygen oxidoreductase (deaminating); R05863; glycine oxidase; glycine:oxygen oxidoreductase (deaminating)): H2O + O2 + N-Ethylglycine = H2O2 + Glyoxalate + Ethylamine
